Localized decidualization in the cycling human endometrium
Hemodynamic forces enhance decidualization via endothelial-derived prostaglandin E2 and prostacyclin in a microfluidic model of the human endometrium. Juan S Gnecco, et al. Hum Reprod. 2019 Apr;34(4):702-714. PMC6443116, F7

Proposed mechanisms driving localized decidualization in the cycling human endometrium. Prostaglandins can enhance the decidualization process in the human endometrium. In vivo, decidualization originates in the stroma surrounding the vascular endothelium. Activation of endothelial cells by physiological cues such as shear stress forces can induce the prostaglandin pathway in endothelial cells and promote the secretion of prostaglandins. Specifically, PGI2 and to a certain extent PGE2, but not PGD2, can accelerate decidualization in adjacent endometrial stromal cells via their respective prostaglandin receptors. These events promote the enhanced response to progesterone (P4) via cAMP activation that lead to increased decidualization.

Automatic matches of the figure's words to Homo sapiens gene names (unchecked): PTGIS, PTGES, PRL, IGFBP1
Automatic matches of the figure's words to Mus musculus gene names (unchecked): Ptgis, Ptges, pr, Prl, Igfbp1
